A drug

## Properties
* Formula: C13H20O3
* Exact mass: 224.1412
* Mol weight: 224.30

## Efficacy
* Choleretic

This drug is Febuprol (INN).
KEGG drug D07942
Also called: Valbil (TN)

## Cross-references
* CAS: 3102-00-9
* PubChem: 96024637
* LigandBox: D07942
* NIKKAJI: J7.681C
